Pathway figure: Targeting immunometabolism mediated by the IDO1 Pathway: A new mechanism of immune resistance in endometrial cancer
Paper: Targeting immunometabolism mediated by the IDO1 Pathway: A new mechanism of immune resistance in endometrial cancer. Anna Passarelli, et al. Front Immunol. 2022;13:953115. PMC9479093, F2
Possible Mus musculus genes, matched automatically to the figure's text: Tme, Ido1, tor, Tcra

Caption: Targeting the IDO pathway. (A) The schematic representation of the effect of IDO1 on immune system cells of TME. IDO1 inhibits immune responses through several mechanisms, including the depletion of the essential amino acid tryptophan and the overproduction of kynurenine. The tryptophan depletion can inhibit T-cell proliferation arresting the cell progression cycle. In addition to the depletion of tryptophan, the accumulation of kynurenine exerts also immunosuppressive effects through the promotion of the differentiation of FOXP3+ Tregs, the decrease in the immunogenicity of DCs, and the inhibition of T effector cell. Thus, IDO1 represents a driver of tumor-mediated suppression. (B) The IDO1 pathway inhibition directly acts on the modulation of both innate and adaptive immune system in TME. Thus, the IDO1 inhibition can potentially turn these “cold” tumors into “hot” tumors. Abbreviations: IDO1, indolamine 2,3-dioxygenase 1; MHC, major histocompatibility complex; MDSC, myeloid-derived suppressor cells; TCR, T-cell receptor; Tregs, regulatory T cells.
